boldine
Mus musculus, Comparative Toxicogenomics Database, MeSH C011686

Interactions in context:
- boldine inhibits the reaction [[Ethanol co-treated with Hydrochloric Acid] results in increased activity of CAT protein] (PMID 32531310)
- boldine inhibits the reaction [[Ethanol co-treated with Hydrochloric Acid] results in increased activity of MPO protein] (PMID 32531310)
- boldine inhibits the reaction [[Ethanol co-treated with Hydrochloric Acid] results in increased expression of TNF protein] (PMID 32531310)

Effects on cell and tissue processes:
- boldine inhibits the reaction [[[Ethanol co-treated with Hydrochloric Acid] affects glutathione biosynthetic process] which results in decreased abundance of Glutathione], in Stomach (PMID 32531310)
- boldine inhibits the reaction [[Ethanol co-treated with Hydrochloric Acid] results in increased glutathione transferase activity], in Stomach (PMID 32531310)
- boldine inhibits the reaction [[[Ethanol co-treated with Hydrochloric Acid] affects lipid catabolic process] which results in increased abundance of Lipid Peroxides], in Stomach, Cell Membrane (PMID 32531310)
- boldine inhibits the reaction [[Ethanol co-treated with Hydrochloric Acid] results in increased superoxide dismutase activity], in Stomach (PMID 32531310)
